lysine degradation II

Organism: Homo sapiens
Source: HumanCyc 17.1

Identifier: LYSINE-DEG1-PWY
Synonyms: lysine degradation I
Pathway class: L-lysine Degradation
Evidence: computational, experimental
References: PMID 1909881

Summary:
Lysine is an essential amino acid in animals and is not biosynthesized. It is used in protein synthesis, enzyme catalysis, and carnitine biosynthesis. This mitochondrial pathway of lysine degradation via saccharopine is the major mammalian pathway for lysine degradation. Another pathway via L-pipecolate to 2-aminoadipate-6-semialdehyde may occur in neuronal tissue, and as a secondary pathway in other tissue. In this saccharopine pathway, the first two reactions are catalyzed by saccharopine dehydrogenase activities. The nitrogen atom of 2-aminoadipate-6-semialdehyde is derived from the epsilon amino group of lysine. 2-Aminoadipate-6-semialdehyde is an open chain, hydrated form that exists in equilibrium with the ring form 1-piperideine 6-carboxylate. The identity of the mitochondrial enzyme converting 2-aminoadipate-6-semialdehyde to α-aminoadipate is unclear [PMID 4369906]. A cytosolic enzyme catalyzing this reaction has been characterized in rat and human liver, but it may be involved in the pipecolate pathway [PMID 2160277, 4369906]. However, in vivo evidence for involvement of such an enzyme in lysine catabolism has been obtained in metabolite studies in mice and the redox cofactor pyrroloquinoline quinone has been implicated [PMID 12712191]. The bifunctional enzyme α-aminoadipate aminotransferase that produces α-ketoadipate also has kynurenine aminotransferase activity [PMID 6830814]. α-Ketoadipate is thought to be converted to glutaryl-CoA by the mitochondrial branched-chain α-keto acid dehydrogenase complex (see branched-chain α-keto acid dehydrogenase complex). The pathway link from glutaryl-CoA shows its degradation to two molecules of acetyl-CoA and carbon dioxide. Reviewed in [PMID 1909881].

Reaction steps:
1. L-lysine + H+ + 2-oxoglutarate + NADPH => H2O + NADP+ + L-saccharopine (EC 1.5.1.8; 1.5.1.8-RXN)
   enzyme: Saccharopine dehydrogenase, encoded by AASS
   enzyme: L-lysine-α-ketoglutarate reductase, encoded by AASS; inhibited by L-lysine-p-nitroanilide (noncompetitive), hydroxylamine, Cu2+, L-ornithine, Mn2+, L-pipecolate, cadaverine, carbamoyl-phosphate, Co2+, Mg2+, S-(2-aminoethyl)-L-cysteine, Ca2+, Hg2+, L-glutamate, L-homocitrulline, L-saccharopine (noncompetitive); evidence: experimental, PMID 235294, 10775527, 1169916. Note: The enzyme showed stringent substrate specificity for L-lysine and α-ketoglutarate [PMID 1169916]. Inhibition by L-lysine-p-nitroanilide was noncompetitive with respect to L-lysine and competitive with respect to α-ketoglutarate. The product saccharopine was a noncompetitive inhibitor with respect to L-lysine, a competitive inhibitor with respect to α-ketoglutarate, and an uncompetitive with respect to NADPH [PMID 1169916]. The enzyme has been purified from human placenta. It is a bifunctional homotetramer that also catalyzes the second reaction of lysine degradation, saccharopine dehydrogenase. [PMID 1169916] and in [PMID 10775527]. A single, bifunctional enzyme has also been described in bovine, baboon [PMID 6434529], and mouse [PMID 10567240] liver. However, there is evidence for an additional, monofunctional saccharopine dehydrogenase activity in mouse [PMID 10567240] and the two enzymes may be separate in rat liver [PMID 687635]. They have been localized to the mitochondrial matrix in rat liver [PMID 8064371]. Mutations in the AASS gene resulting in defects in either or both of the L-lysine-α-ketoglutarate reductase and saccharopine dehydrogenase activities results in familial hyperlysinemia [PMID 10775527]. The native molecular mass was determined by gel filtration chromatography [PMID 1169916].
2. H2O + NAD+ + L-saccharopine => H+ + L-glutamate + NADH + (S)-2-amino-6-oxohexanoate (EC 1.5.1.9; 1.5.1.9-RXN)
   enzyme: saccharopine dehydrogenase, encoded by AASS; evidence: experimental, PMID 235294, 10775527, 1169916. Note: Saccharopine dehydrogenase activity copurified with L-lysine-α-ketoglutarate reductase activity from human placental tissue [PMID 1169916]. The enzyme has been purified from human placenta. It is a bifunctional homotetramer that also catalyzes the second reaction of lysine degradation, saccharopine dehydrogenase. [PMID 1169916] and in [PMID 10775527]. A single, bifunctional enzyme has also been described in bovine, baboon [PMID 6434529], and mouse [PMID 10567240] liver. However, there is evidence for an additional, monofunctional saccharopine dehydrogenase activity in mouse [PMID 10567240] and the two enzymes may be separate in rat liver [PMID 687635]. They have been localized to the mitochondrial matrix in rat liver [PMID 8064371]. Mutations in the AASS gene resulting in defects in either or both of the L-lysine-α-ketoglutarate reductase and saccharopine dehydrogenase activities results in familial hyperlysinemia [PMID 10775527]. The native molecular mass was determined by gel filtration chromatography [PMID 1169916].
   enzyme: Saccharopine dehydrogenase, encoded by AASS
   enzyme: Probable saccharopine dehydrogenase, encoded by SCCPDH
3. (S)-2-amino-6-oxohexanoate <=> H2O + H+ + (S)-2,3,4,5-tetrahydropiperidine-2-carboxylate (EC 1.2.1.31; RXN-8173)
   enzyme: Alpha-aminoadipic semialdehyde dehydrogenase, encoded by ALDH7A1
4. 2 H2O + (S)-2,3,4,5-tetrahydropiperidine-2-carboxylate + NAD+ => L-2-aminoadipate + H+ + NADH (EC 1.2.1.-; RXN-8162)
   enzyme: Alpha-aminoadipic semialdehyde dehydrogenase, encoded by ALDH7A1
5. L-2-aminoadipate + 2-oxoglutarate => 2-oxoadipate + L-glutamate (EC 2.6.1.39; 2-AMINOADIPATE-AMINOTRANSFERASE-RXN)
   enzyme: 2-aminoadipate-2-oxoglutarate aminotransferase, encoded by AADAT; cofactors: pyridoxal 5'-phosphate
6. 2-oxoadipate + coenzyme A + NAD+ => glutaryl-CoA + CO2 + NADH (EC 1.2.1; 2-KETO-ADIPATE-DEHYDROG-RXN)
   enzyme: 2-oxoadipate dehydrogenase, encoded by DHTKD1

Genes (5): AASS, SCCPDH, ALDH7A1, AADAT, DHTKD1
